Pathways by which TAMs promote tumor progression
Advances in tumor-associated macrophage-mediated chemotherapeutic resistance in glioma. Xuebo Liu, et al. Front Cell Dev Biol. 2025;13(NA). PMC12511076, F2

Pathways by which TAMs promote tumor progression. TAMs create a pro-tumor microenvironment in multiple ways: by producing various cytokines that promote regulatory T cells recruitment; by expressing PD-L1, blocking PD-1-induced T cell engagement and creating an inflammatory environment. VEGF secreted by activated TAMs promotes angiogenesis, thereby promoting tumor progression and metastasis. TAMs shape the extracellular matrix by producing proteases such as MMPs that degrade collagen fibers and disrupt connections between cells and between the matrixes

Text mining of the figure suggests these Homo sapiens genes: ITK, SLC22A3, MMP1, MMP2, MMP3, MMP7, MMP8, MMP9, MMP10, MMP11, MMP12, MMP13, MMP14, MMP15, MMP16, MMP17, MMP19, MMP20, MMP21, MMP23B, MMP24, MMP25, MMP26, MMP27, MMP28, VEGFA, VEGFB, VEGFC, VEGFD, PGF, TGFB1, TGFB2, TGFB3, IL6, IL10, CD274, PDCD1, RPL17, SNCA, SPATA2, IL1A, IL1B
